Organism: Bacillus cereus (strain G9842)

Sub-pathway: S-methyl-5-thio-alpha-D-ribose 1-phosphate from S-methyl-5'-thioadenosine (hydrolase route)
Step 1 of 2: 5'-methylthioadenosine/S-adenosylhomocysteine nucleosidase, gene mtnN (BCG9842_B0743), UniProt B7IYM7, EC 3.2.2.9
  S-adenosyl-L-homocysteine + H2O = S-(5-deoxy-D-ribos-5-yl)-L-homocysteine + adenine [RHEA:17805]
  S-methyl-5'-thioadenosine + H2O = 5-(methylsulfanyl)-D-ribose + adenine [RHEA:13617]
  5'-deoxyadenosine + H2O => 5-deoxy-D-ribose + adenine [RHEA:29859]
  Evidence for the pathway: by sequence model
Step 2 of 2: Methylthioribose kinase, gene mtnK (BCG9842_B1098), UniProt B7IWE5, EC 2.7.1.100
  5-(methylsulfanyl)-D-ribose + ATP = 5-(methylsulfanyl)-alpha-D-ribose 1-phosphate + ADP + H(+) [RHEA:22312]
  Function: Catalyzes the phosphorylation of methylthioribose into methylthioribose-1-phosphate.
  Evidence for the pathway: by sequence model

Sub-pathway: L-methionine from S-methyl-5-thio-alpha-D-ribose 1-phosphate
Step 2 of 6: Methylthioribulose-1-phosphate dehydratase, gene mtnB (BCG9842_B1091), UniProt B7IWF0, EC 4.2.1.109
  5-(methylsulfanyl)-D-ribulose 1-phosphate = 5-methylsulfanyl-2,3-dioxopentyl phosphate + H2O [RHEA:15549]
  Cofactors: Zn(2+)
  Function: Catalyzes the dehydration of methylthioribulose-1-phosphate (MTRu-1-P) into 2,3-diketo-5-methylthiopentyl-1-phosphate (DK-MTP-1-P).
  Evidence for the pathway: by sequence model
Step 3 of 6: 2,3-diketo-5-methylthiopentyl-1-phosphate enolase, gene mtnW (BCG9842_B1093), UniProt B7IWE8, EC 5.3.2.5
  5-methylsulfanyl-2,3-dioxopentyl phosphate = 2-hydroxy-5-methylsulfanyl-3-oxopent-1-enyl phosphate [RHEA:18769]
  Cofactors: Mg(2+)
  Function: Catalyzes the enolization of 2,3-diketo-5-methylthiopentyl-1-phosphate (DK-MTP-1-P) into 2-hydroxy-3-keto-5-methylthiopentenyl-1-phosphate (HK-MTPenyl-1-P).
  Evidence for the pathway: by sequence model
Step 4 of 6: 2-hydroxy-3-keto-5-methylthiopentenyl-1-phosphate phosphatase, gene mtnX (BCG9842_B1092), UniProt B7IWE9, EC 3.1.3.87
  2-hydroxy-5-methylsulfanyl-3-oxopent-1-enyl phosphate + H2O = 1,2-dihydroxy-5-(methylsulfanyl)pent-1-en-3-one + phosphate [RHEA:14481]
  Evidence for the pathway: by sequence model

Pathway: L-methionine biosynthesis via salvage pathway (amino-acid biosynthesis) in Bacillus cereus (strain G9842).
